CIRBP (cold inducible RNA binding protein)
Signalling relations curated in SPIKE. Organism: Homo sapiens.

Interacts with: ATXN1 (IP) [PMID 16713569]; TLN1 (IP) [PMID 16713569]; SF3A2 [PMID 17332742]; LXN (Y2H) [PMID 17145710, 17353931]; RBMX (IP) [PMID 16189514, 16713569]; PRMT1 (IP) [PMID 16713569]; VCL (IP) [PMID 16713569]; PSPH (Y2H) [PMID 17145710]; PRNP [PMID 18482256]